Reaction: (1->4)-alpha-D-galacturonan reducing-end-disaccharide-lyase
KEGG reaction R02361

Equation
Pectate <=> 4-(4-Deoxy-alpha-D-gluc-4-enuronosyl)-D-galacturonate + Pectate

Compounds
Pectate (C00470, C12H18O13(C6H8O6)n-2)
4-(4-Deoxy-alpha-D-gluc-4-enuronosyl)-D-galacturonate (C06118, C12H16O12)

Substrate-product pairs
Pectate / Pectate (RC00049)
Pectate / 4-(4-Deoxy-alpha-D-gluc-4-enuronosyl)-D-galacturonate (RC00705)

Pathways
Pentose and glucuronate interconversions (map00040)
Metabolic pathways (map01100)
Microbial metabolism in diverse environments (map01120)

Enzymes
4.2.99.4 Transferred to (EC 4.2.2.2)
pectate disaccharide-lyase (EC 4.2.2.9)

Orthologs
pectate lyase (pel, K01728): Arabidopsis AT1G04680, AT1G11920, AT59, AT1G30350, AT1G67750, AT2G02720, AT3G01270, AT3G07010, AT3G09540, AT3G24230, AT3G24670, AT3G27400, AT3G53190, PMR6, AT3G55140, AT4G13210, AT4G13710, RHS14, AT4G22090, AT4G24780, AT5G04310, AT5G09280, AT5G15110, AT5G48900, AT5G55720, AT5G63180
pectate disaccharide-lyase (pelW, K01731)
pectate lyase C (pelC, K19551)
pectate lyase (PLY, K22539)
pectate disaccharide-lyase (pelX, K22994)

Comment
Same as: R06240

Cross-references
RHEA: 57107
